NSUN2: innate immunity interactions
Curated in InnateDB. Organism: Homo sapiens.

Ubiquitination reaction involving NSUN2 and UBB (ubiquitination reaction). ubiquitinase assay, T cell, T-lymphocyte cell line, PMID 24816145